Text mining of the figure suggests these Homo sapiens genes: FASTK

Caption: Conversion of Sofosbuvir pro-drug to the triphosphate drug in vivo. This UMP prodrug requires the removal of phosphate protection to enter a pathway to yield sofosbuvir triphosphate, the pharmacologically active antiviral compound.
Paper: Sofosbuvir as Repurposed Antiviral Drug Against COVID-19: Why Were We Convinced to Evaluate the Drug in a Registered/Approved Clinical Trial?. Babak Sayad, et al. Arch Med Res. 2020 Aug;51(6):577-581. PMC7188631, F1
Pathway figure: Conversion of Sofosbuvir pro-drug to the triphosphate drug in vivo
